G1/S-specific cyclin CLN2 (CLN2, UniProt P20438)

Organism: Saccharomyces cerevisiae S288C

Function:
G1 cyclin involved in regulation of the cell cycle; activates Cdc28p kinase to promote the G1 to S phase transition; late G1 specific expression depends on transcription factor complexes, MBF (Swi6p-Mbp1p) and SBF (Swi6p-Swi4p); CLN2 has a paralog, CLN1, that arose from the whole genome duplication; cell cycle arrest phenotype of the cln1 cln2 cln3 triple null mutant is complemented by any of human cyclins CCNA2, CCNB1, CCNC, CCND1, or CCNE1. - SGD

Regulation:
Phosphorylated cyclin-dependent kinase inhibitor FAR1 inhibits (-) G1/S-specific cyclin CLN2